Organism: Serratia proteamaculans 568
Source: RegPrecise 3
Regulator type: RNA regulatory element
Size: 2 genes in 1 operons
Method: comparative genomics reconstruction; positions are relative to the first gene's start codon

Regulated operons:
- btuB-murI. Element: GATCGTAGCATTGTC... at -282 (score 92.9). Genes: btuB (Spro_4770): Outer membrane vitamin B12 receptor BtuB; murI (Spro_4769): Glutamate racemase (EC 5.1.1.3).

Regulon: Cobalamin regulon
Biological process: Cobalamin biosynthesis
Effector: Adenosylcobalamin
Regulator family: RF00174
Regulog: Cobalamin - Enterobacteriales
